References for The Proton-activated Chloride Channel (PACC) Family (TC 1.A.114)
============================================================

Cai, R., J. Tang, and X.Z. Chen. (2021). Ion permeation controlled by hydrophobic residues and proton binding in the proton-activated chloride channel. iScience 24: 103395.
Cheng, H.Y., J. Chu, N. Limjunyawong, J. Chen, Y. Ye, K.H. Chen, N. Koylass, S. Sun, X. Dong, and Z. Qiu. (2025). Proton-activated chloride channel governs phagosome-mediated antibacterial immunity in peritoneal macrophages. J Exp Med 222:.
Deng, Z., Y. Zhao, J. Feng, J. Zhang, H. Zhao, M.J. Rau, J.A.J. Fitzpatrick, H. Hu, and P. Yuan. (2021). Cryo-EM structure of a proton-activated chloride channel TMEM206. Sci Adv 7:.
Ko, W., E. Lee, J.E. Kim, H.H. Lim, and B.C. Suh. (2024). The plasma membrane inner leaflet PI(4,5)P is essential for the activation of proton-activated chloride channels. Nat Commun 15: 7008.
Maeda, S.I., R. Aoba, Y. Nishino, and T. Omata. (2019). A novel bacterial nitrate transporter composed of small transmembrane proteins. Plant Cell Physiol. [Epub: Ahead of Print]
Mihaljević, L., Z. Ruan, J. Osei-Owusu, W. Lü, and Z. Qiu. (2023). Inhibition of the proton-activated chloride channel PAC by PIP. Elife 12:.
Osei-Owusu, J., E. Kots, Z. Ruan, L. Mihaljević, K.H. Chen, A. Tamhaney, X. Ye, W. Lü, H. Weinstein, and Z. Qiu. (2022). Molecular determinants of pH sensing in the proton-activated chloride channel. Proc. Natl. Acad. Sci. USA 119: e2200727119.
Osei-Owusu, J., Z. Ruan, L. Mihaljević, D.S. Matasic, K.H. Chen, W. Lü, and Z. Qiu. (2022). Molecular mechanism underlying desensitization of the proton-activated chloride channel PAC. Elife 11:.
Peng, F., H. Li, J. Li, and Z. Wang. (2021). Downregulation of the Proton-Activated Cl- Channel TMEM206 Inhibits Malignant Properties of Human Osteosarcoma Cells. Oxid Med Cell Longev 2021: 3672112.
Pissas, K.P., S. Gründer, and Y. Tian. (2024). Functional expression of the proton sensors ASIC1a, TMEM206, and OGR1 together with BK channels is associated with cell volume changes and cell death under strongly acidic conditions in DAOY medulloblastoma cells. Pflugers Arch 476: 923-937.
Ruan, Z., J. Osei-Owusu, J. Du, Z. Qiu, and W. Lü. (2020). Structures and pH-sensing mechanism of the proton-activated chloride channel. Nature. [Epub: Ahead of Print]
Ullrich, F., S. Blin, K. Lazarow, T. Daubitz, J.P. von Kries, and T.J. Jentsch. (2019). Identification of TMEM206 proteins as pore of PAORAC/ASOR acid-sensitive chloride channels. Elife 8:.
Wang, C., M.M. Polovitskaya, B.D. Delgado, T.J. Jentsch, and S.B. Long. (2022). Gating choreography and mechanism of the human proton-activated chloride channel ASOR. Sci Adv 8: eabm3942.
Xu, X.Y., F.F. Zhang, J. Gan, Z.S. Shen, Q. Guo, Y. Teng, J.W. Ji, J.L. Cao, Q.Y. Tang, and Z. Zhang. (2022). Identification of the Acid-Sensitive Site Critical for Chloral Hydrate (CH) Activation of the Proton-Activated Chloride Channel. J. Neurosci. [Epub: Ahead of Print]
Xue, P., W. Zhang, M. Shen, J. Yang, J. Chu, S. Wang, M. Wan, J. Zheng, Z. Qiu, and X. Cao. (2024). Proton-activated chloride channel increases endplate porosity and pain in a mouse spine degeneration model. J Clin Invest 134:.
Yang, J., J. Chen, M. Del Carmen Vitery, J. Osei-Owusu, J. Chu, H. Yu, S. Sun, and Z. Qiu. (2019). PAC, an evolutionarily conserved membrane protein, is a proton-activated chloride channel. Science 364: 395-399.